Lysine regulon
Staphylococcus aureus subsp. aureus N315, RegPrecise 3

Biological process: Lysine biosynthesis
Effector: Lysine
Regulator family: RF00168
Regulog: Lysine - Staphylococcaceae
Regulator type: RNA regulatory element
Size: 9 genes in 2 operons
Method: comparative genomics reconstruction; positions are relative to the first gene's start codon

Regulated operons:
Operon lysC-asd-dapA-dapB-dapD-dapL-dapX-lysA
  Element: TATTTTGATGAGGCG... at -256 (score 87)
  lysC (SA1225): Aspartokinase (EC 2.7.2.4)
  asd (SA1226): Aspartate-semialdehyde dehydrogenase (EC 1.2.1.11)
  dapA (SA1227): Dihydrodipicolinate synthase (EC 4.2.1.52)
  dapB (SA1228): Dihydrodipicolinate reductase (EC 1.3.1.26)
  dapD (SA1229): 2,3,4,5-tetrahydropyridine-2,6-dicarboxylate N-acetyltransferase (EC 2.3.1.89)
  dapL (SA1230): N-acetyl-L,L-diaminopimelate deacetylase (EC 3.5.1.47)
  dapX (SA1231): Diaminopimelate epimerase alternative form predicted for S.aureus (EC 5.1.1.7)
  lysA (SA1232): Diaminopimelate decarboxylase (EC 4.1.1.20)
Operon lysP
  Element: AAATTGAGTTAGAGG... at -321 (score 112.8)
  lysP (SA1505): Lysine-specific permease
